Arabidopsis thaliana: enzymatic reactions outside pathways, EC 1.23

Source: AraCyc

Reactions:
- violaxanthin + 2 L-ascorbate + 2 H+ <=> zeaxanthin + 2 L-dehydro-ascorbate + 2 H2O (EC 1.23.5.1; RXN-13185)
   enzyme: violaxanthin de-epoxidase, encoded by NPQ1 (AT1G08550.1), AT2G21860.1; evidence: computational
